Organism: Homo sapiens
Category: Metabolic

## Description
Metabolites of Hetacillin are predicted with biotransformer.

## Proteins
Cytochrome P450 3A4 (CYP3A4, P08684)

## Compounds and other labels in the diagram
Hetacillin; Liver

## References
PMID 35536252, PMID 11181494, PMID 3460094, PMID 3267210

Pathway: Hetacillin Predicted Metabolism Pathway (SMP0174795, PW176473)